CueR regulon
Sulfitobacter sp. EE-36, RegPrecise 3

Biological process: Copper resistance
Effector: Copper ion, (Cu+)
Regulator family: MerR
Regulator locus tag: EE36_05433
Regulog: CueR - Rhodobacterales
Regulator type: Transcription factor
Regulation mode: activator (repressor)
Size: 2 genes in 1 operons
Method: comparative genomics reconstruction; positions are relative to the first gene's start codon

Regulated operons:
- copA-cueR. Site: ACCTTCCATTAACTGGAAGCC at -114 (score 5). Genes: copA (EE36_05438): Copper-translocating P-type ATPase (EC 3.6.3.4); cueR (EE36_05433): Copper-responsive transcriptional regulator, MerR family.
